TIM17 (SGD:S000003679)
Organism: Saccharomyces cerevisiae S288C
Type: Gene Ontology causal activity model

Annotated activities:
- TIM17 acts in protein import into mitochondrial matrix [PMID 11344168]
- TIM17 acts in negative regulation of mitochondrial DNA metabolic process [PMID 18826960]
Other statements:
- TIM17 (contributes to transmembrane protein transporter activity) [PMID 15618217]
- TIM17 (located in mitochondrion) [PMID 16823961]
- TIM17 (part of TIM23 mitochondrial import inner membrane translocase complex) [PMID 15618217]